Causal activity model. Organism: Mus musculus.

Other statements:
- Capn5 (located in synapse (part of retina)) [PMID 27152965]

Gene products: Capn5

Model: Capn5 subcellular localization hjd PMID:27152965